Mlycd (MGI:MGI:1928485)
GO-CAM causal activity model. Organism: Mus musculus.

Other statements:
- Mlycd (located in cytoplasm) [direct assay: PMID 26767982]
- Mlycd (located in mitochondrion (part of brain)) [high throughput direct assay: PMID 14651853]
- Mlycd (located in mitochondrion (part of liver)) [high throughput direct assay: PMID 14651853]
- Mlycd (located in mitochondrion (part of metanephros)) [high throughput direct assay: PMID 14651853]
- Mlycd (located in mitochondrion) [high throughput direct assay: PMID 18614015]